Reaction: 5-(2'-Formylethyl)-4,6-dihydroxypicolinate + CO2 <=> 5-(3'-Carboxy-3'-oxopropyl)-4,6-dihydroxypicolinate
KEGG reaction R04918

[Equation]
5-(2'-Formylethyl)-4,6-dihydroxypicolinate + CO2 <=> 5-(3'-Carboxy-3'-oxopropyl)-4,6-dihydroxypicolinate

[Compounds]
CO2 (C00011, CO2)
5-(2'-Formylethyl)-4,6-dihydroxypicolinate (C05654, C9H9NO5)
5-(3'-Carboxy-3'-oxopropyl)-4,6-dihydroxypicolinate (C05656, C10H9NO7)

[Substrate-product pairs]
5-(2'-Formylethyl)-4,6-dihydroxypicolinate / 5-(3'-Carboxy-3'-oxopropyl)-4,6-dihydroxypicolinate (RC00506)

[Pathways]
Tryptophan metabolism (map00380)
